miR21 modulates the Hippo signaling pathway via interference with PP2A BB to inhibit trophoblast invasion and cause preeclampsia
miR21 modulates the Hippo signaling pathway via interference with PP2A Bβ to inhibit trophoblast invasion and cause preeclampsia. Mingyu Hu, et al. Mol Ther Nucleic Acids. 2022 Dec 13;30:143-161. PMC9547189, AF1

Figure

Text mining of the figure suggests these Homo sapiens genes: MIR21, PPP2CB, PTPA, MST1, STK4, LATS1, YAP1, TEAD1, TEAD2, TEAD3, TEAD4, CCN2, CTNNB1
